Margetuximab (USAN/INN)
KEGG drug D10446
Also called: Margetuximab-cmkb; Margenza (TN)

Properties:
  Formula: C6484H10010N1726O2024S42
  Exact mass: 145782.1685
  Mol weight: 145872.01
  Type: Peptide Monoclonal antibody
  Sequence: (Heavy chain) QVQLQQSGPE LVKPGASLKL SCTASGFNIK DTYIHWVKQR PEQGLEWIGR IYPTNGYTRY DPKFQDKATI TADTSSNTAY LQVSRLTSED TAVYYCSRWG GDGFYAMDYW GQGASVTVSS ASTKGPSVFP LAPSSKSTSG GTAALGCLVK DYFPEPVTVS WNSGALTSGV HTFPAVLQSS GLYSLSSVVT VPSSSLGTQT YICNVNHKPS NTKVDKRVEP KSCDKTHTCP PCPAPELVGG PSVFLLPPKP KDTLMISRTP EVTCVVVDVS HEDPEVKFNW YVDGVEVHNA KTKPPEEQYN STLRVVSVLT VLHQDWLNGK EYKCKVSNKA LPAPIEKTIS KAKGQPREPQ VYTLPPSRDE LTKNQVSLTC LVKGFYPSDI AVEWESNGQP ENNYKTTPLV LDSDGSFFLY SKLTVDKSRW QQGNVFSCSV MHEALHNHYT QKSLSLSPGK (Light chain) DIVMTQSHKF MSTSVGDRVS ITCKASQDVN TAVAWYQQKP GHSPKLLIYS ASFRYTGVPD RFTGSRSGTD FTFTISSVQA EDLAVYYCQQ HYTTPPTFGG GTKVEIKRTV AAPSVFIFPP SDEQLKSGTA SVVCLLNNFY PREAKVQWKV DNALQSGNSQ ESVTEQDSKD STYSLSSTLT LSKADYEKHK VYACEVTHQG LSSPVTKSFN RGEC (Disulfide bridge: H22-H96, H'22-H'96, L23-L88, L'23-L'88, L134-L194, L'134-L'194, H147-H203, H'147-H'203, H223-L214, H'223-L'214, H229-H'229, H232-H'232, H264-H324, H'264-H'324, H370-H428, H'370-H'428; Glycosylation site: Asn-H300, Asn-H'300)

Efficacy:
  Antineoplastic, Anti-HER2 antibody

Diseases:
  Breast cancer (HER2 positive)

Targets:
  ERBB2* (HER2, CD340) [HSA_VAR:2064v1]

Pathways of the targets:
  ErbB signaling pathway (hsa04012)
  Pathways in cancer (hsa05200)
  Breast cancer (hsa05224)

Networks:
  Breast cancer (nt06270)

Class:
  Antineoplastic
  DG01918  Tyrosine kinase inhibitor
  DG01917  Receptor tyrosine kinase inhibitor
  DG03158  HER2 inhibitor

Classification:
  Anatomical Therapeutic Chemical (ATC) classification > L ANTINEOPLASTIC AND IMMUNOMODULATING AGENTS > L01 ANTINEOPLASTIC AGENTS > L01F MONOCLONAL ANTIBODIES AND ANTIBODY DRUG CONJUGATES > L01FD HER2 (Human Epidermal Growth Factor Receptor 2) inhibitors > L01FD06 Margetuximab
  USP drug classification > Antineoplastics > Monoclonal Antibody/Antibody-Drug Conjugate > Anti-HER2 Antibodies > Margetuximab
  Drug groups > Antineoplastic > DG01918  Tyrosine kinase inhibitor > DG01917  Receptor tyrosine kinase inhibitor > DG03158  HER2 inhibitor
  Drug classes > Antineoplastic > DG03158  HER2 inhibitor
  Target-based classification of drugs > Protein kinases > Receptor tyrosine kinases (RTK) > EGFR family > ERBB2* (HER2, CD340) [HSA_VAR:2064v1]
  New drug approvals in the USA [br08319.html] > New molecular entities and new therapeutic biological products
  New drug approvals in the USA, Europe and Japan [br08328.html] > Approval dates by FDA, EMA and PMDA
  Pharmacogenomic biomarkers [br08341.html] > Somatic variations in targeted cancer therapies

Comment:
  ATC code: L01FD06
  Product: D10446<US>
  Product (mixture): D12756<US>

Cross-references:
  CAS: 1350624-75-7
  PubChem: 172232539
